IPO4 (importin 4)
Signalling relations curated in SPIKE. Organism: Homo sapiens.

Interacts with: PHLDA3 (Y2H) [PMID 17145710, 17353931]; PTP4A3 (Y2H) [PMID 17145710, 17353931]; NEK6 (Y2H) [PMID 17145710, 17353931]; SGK1 (Y2H) [PMID 17145710]; CIAO1 (Y2H) [PMID 17145710]; GSTK1 (Y2H) [PMID 17145710, 17353931]; BRF2 (Y2H) [PMID 17145710, 17353931]; MED19 (Y2H) [PMID 17145710]; ASF1B (Y2H) [PMID 17145710, 17353931]